Polypeptide chain elongation in Staphylococcus aureus (strain JH9)

Class: Protein biosynthesis

Member: Elongation factor P, gene efp (SaurJH9_1587), UniProt A5IT57
  Location: Cytoplasm
  Function: Involved in peptide bond synthesis. Stimulates efficient translation and peptide-bond synthesis on native or reconstituted 70S ribosomes in vitro. Probably functions indirectly by altering the affinity of the ribosome for aminoacyl-tRNA, thus increasing their reactivity as acceptors for peptidyl transferase.
  Evidence for the pathway: by sequence model
